UDP-N-acetyl-alpha-D-glucosamine biosynthesis in Nitratiruptor sp. (strain SB155-2)

Class: Nucleotide-sugar biosynthesis

Sub-pathway: N-acetyl-alpha-D-glucosamine 1-phosphate from alpha-D-glucosamine 6-phosphate (route II)
Step 2 of 2: Bifunctional protein GlmU, gene glmU (NIS_1103), UniProt A6Q403, EC 2.7.7.23, 2.3.1.157
  alpha-D-glucosamine 1-phosphate + acetyl-CoA = N-acetyl-alpha-D-glucosamine 1-phosphate + CoA + H(+) [RHEA:13725]
  N-acetyl-alpha-D-glucosamine 1-phosphate + UTP + H(+) = UDP-N-acetyl-alpha-D-glucosamine + diphosphate [RHEA:13509]
  Cofactors: Mg(2+)
  Location: Cytoplasm
  Evidence for the pathway: by sequence model

Sub-pathway: UDP-N-acetyl-alpha-D-glucosamine from N-acetyl-alpha-D-glucosamine 1-phosphate
Step 1 of 1: Bifunctional protein GlmU, gene glmU (NIS_1103), UniProt A6Q403, EC 2.7.7.23, 2.3.1.157
  alpha-D-glucosamine 1-phosphate + acetyl-CoA = N-acetyl-alpha-D-glucosamine 1-phosphate + CoA + H(+) [RHEA:13725]
  N-acetyl-alpha-D-glucosamine 1-phosphate + UTP + H(+) = UDP-N-acetyl-alpha-D-glucosamine + diphosphate [RHEA:13509]
  Cofactors: Mg(2+)
  Location: Cytoplasm
  Evidence for the pathway: by sequence model
